Organism: Homo sapiens

Subunits
Calmodulin-1 (CALM1, UniProt P0DP23). Calmodulin mediates the control of a large number of enzymes, ion channels, aquaporins and other proteins through calcium-binding. Among the enzymes to be stimulated by the calmodulin-calcium complex are a number of protein kinases and phosphatases. Together with CCP110 and centrin, is involved in a genetic pathway that regulates the centrosome cycle and progression through cytokinesis (PubMed:16760425). Mediates calcium-dependent inactivation of CACNA1C (PubMed:26969752). Positively regulates calcium-activated potassium channel activity of KCNN2 (PubMed:27165696).
Huntingtin (HTT, UniProt P42858). May play a role in microtubule-mediated transport or vesicle function.
Protein-glutamine gamma-glutamyltransferase 2 (TGM2, UniProt P21980), EC 2.3.2.13. Catalyzes the cross-linking of proteins and the conjugation of polyamines to proteins.

Enzyme or complex: TGM2-HD-CALM1 complex